# HDHD2
Organism: Homo sapiens
Identifier: Q9H0R4
Protein name: Haloacid dehalogenase-like hydrolase domain-containing protein 2

Regulation collected from pathway and interaction resources:
1. EPHB6 (Ephrin type-B receptor 6) acts on HDHD2 [HPRD, PhosphoPoint; PMID 16169070]
2. hsa-miR-15a-5p targets the mRNA of HDHD2 [miRecords; PMID 18362358]
3. hsa-miR-16 targets the mRNA of HDHD2 [miRecords; PMID 18362358]

Intercellular roles and location: intracellular